Ligand: compound 8i [PMID: 22765894]
Type: synthetic organic

Targets:
- AXL receptor tyrosine kinase [AXL] (inhibitor, inhibition; pIC50 8.3; human; PMID 21613405)
- fibroblast growth factor receptor 1 [FGFR1] (inhibitor, inhibition; pIC50 8.2; human; PMID 21613405)
- fibroblast growth factor receptor 1 [FGFR1] (inhibitor, inhibition, non-selective; pIC50 8.4; human; PMID 22765894)
- fms related receptor tyrosine kinase 1 [FLT1] (inhibitor, inhibition; pIC50 7.5; human; PMID 21613405)
- fms related receptor tyrosine kinase 1 [FLT1] (inhibitor, inhibition; pIC50 7.7; human; PMID 22765894)
- fms related receptor tyrosine kinase 3 [FLT3] (inhibitor, inhibition; pIC50 9.1; human; PMID 21613405)
- fms related receptor tyrosine kinase 4 [FLT4] (inhibitor, inhibition; pIC50 8.5; human; PMID 21613405)
- kinase insert domain receptor [KDR] (inhibitor, inhibition; pIC50 8.6; human; PMID 21613405)
- kinase insert domain receptor [KDR] (inhibitor, inhibition, non-selective; pIC50 8.4; human; PMID 22765894)
- KIT proto-oncogene, receptor tyrosine kinase [KIT] (inhibitor, inhibition; pIC50 7.9; human; PMID 21613405)
- macrophage stimulating 1 receptor [MST1R] (inhibitor, inhibition; pIC50 6.9; human; PMID 21613405)
- MET proto-oncogene, receptor tyrosine kinase [MET] (inhibitor, inhibition; pIC50 6.3; human; PMID 21613405)
- platelet derived growth factor receptor alpha [PDGFRA] (inhibitor, inhibition, non-selective; pIC50 8.7; human; PMID 22765894)
- platelet derived growth factor receptor beta [PDGFRB] (inhibitor, inhibition; pIC50 8.8; human; PMID 21613405)
- TEK receptor tyrosine kinase [TEK] (inhibitor, inhibition; pIC50 6.6; human; PMID 21613405)